S-adenosyl-L-methionine biosynthesis in Nitratidesulfovibrio vulgaris (strain ATCC 29579 / DSM 644 / CCUG 34227 / NCIMB 8303 / VKM B-1760 / Hildenborough) (Desulfovibrio vulgaris)

Class: Amino-acid biosynthesis

Sub-pathway: S-adenosyl-L-methionine from L-methionine
Step 1 of 1: S-adenosylmethionine synthase, gene metK (DVU_2449), UniProt Q729A3, EC 2.5.1.6
  L-methionine + ATP + H2O = S-adenosyl-L-methionine + phosphate + diphosphate [RHEA:21080]
  Cofactors: Mg(2+), K(+)
  Location: Cytoplasm
  Evidence for the pathway: by sequence model
